# Hexokinase-2 (gene HXK2, UniProt P83776, HMDBP13272); also called Cytoplasmic antigenic protein 3, Hexokinase PII, Hexokinase-B

Organism: Candida albicans SC5314
EC: 2.7.1.1
Specific function: Catalyzes the phosphorylation of hexose, such as D-glucose and D-fructose, to hexose 6-phosphate (D-glucose 6-phosphate and D-fructose 6-phosphate, respectively). Mediates the initial step of glycolysis by catalyzing phosphorylation of D-glucose to D-glucose 6-phosphate.
Domains: Hexokinase_1 (PF00349), Hexokinase_2 (PF03727)

## Reactions
reaction R00299 (experimental data)
reaction R00867 (experimental data)
reaction R01326 (experimental data)
reaction R01600 (experimental data)
reaction R01786 (experimental data)
reaction R01961 (experimental data)
reaction R03920 (experimental data)

## Pathways
Amino sugar and nucleotide sugar metabolism (map00520); Biosynthesis of secondary metabolites (map01110); Carbon metabolism (map01200); Fructose and mannose metabolism (map00051); Galactose metabolism (map00052); glycolysis; Glycolysis / Gluconeogenesis (map00010); hexose metabolism; Starch and sucrose metabolism (map00500)

## Gene Ontology
Biological process: cellular glucose homeostasis; glucose 6-phosphate metabolic process; hexose metabolic process; glycolysis
Cellular component: cytosol; mitochondrion
Molecular function: ATP binding; mannokinase activity; glucokinase activity; fructokinase activity; glucose binding

## References
PMID 15123810, PMID 17419877, PMID 24025428, PMID 15378761